MNXR172932: arachidonate 12-lipoxygenase

Reaction: Lipoxin = 2 leukotriene A4 + O2 + 2 H2O
Not balanced or not checked.
Compounds:
- Lipoxin (MNXM1100294; sabiorkM:8290)
- leukotriene A4 (MNXM1371766; chebi:57463), C20H29O3, charge -1, SMILES CCCCC/C=C\C/C=C\C=C\C=C\[C@@H]1O[C@H]1CCCC(=O)[O-]
- O2 (MNXM735438; chebi:15379), O2, charge 0, SMILES O=O
- H2O (WATER; mnx:WATER), H2O, charge 0, SMILES [H]O[H]
EC numbers: 1.13.11.31 (arachidonate 12-lipoxygenase)

The same reaction in each source database:
- SABIO-RK 15160: 2 H2O + O2 + 2 Leukotriene A4 = Lipoxin
